# Zur regulon

Organism: Mycobacterium leprae TN
Source: RegPrecise 3
Regulator type: Transcription factor
Regulation mode: repressor
Size: 4 genes in 1 operons
Method: comparative genomics reconstruction; positions are relative to the first gene's start codon

Regulated operons:
Operon Rv0282-Rv0283-Rv0284-Rv0285
  Site: ATATGATAATCGTATTCAGTA at -153 (score 4.8)
  Rv0282 (ML2537): Conserved hypothetical protein (AAA ATPase?)
  Rv0283 (ML2536): hypothetical protein Rv0283
  Rv0284 (ML2535): conserved hypothetical protein
  Rv0285 (ML2534): PE domain-containing protein

Biological process: Zinc homeostasis
Effector: Zinc ion, (Zn2+)
Regulator family: FUR
Regulator locus tag: ML0824
Regulog: Zur - Mycobacteriaceae
